MNXR183641: linoleoyl-lipid Delta(12) conjugase (11E,13Z-forming)

Reaction: a (9Z,11E,13Z)-octadeca-9,11,13-trienoyl-containing glycerolipid + 2 FERRICYTOCHROME-B5 + 2 H2O = 2 FERROCYTOCHROME-B5 + O2 + Linoleoyl-[glycerolipid]
Not balanced or not checked.
Compounds:
- a (9Z,11E,13Z)-octadeca-9,11,13-trienoyl-containing glycerolipid (MNXM146711; chebi:88259), C18H29O*, charge 0, SMILES [*]C(=O)CCCCCCC/C=C\C=C\C=C/CCCC
- FERRICYTOCHROME-B5 (MNXM726595; seedM:cpd27029), C34H30FeN4O4*, charge -1, SMILES [*][Fe-]123N4C5=CC6=C(C=C)C(C)=C(C=C7C(C)=C(CCC(=O)[O-])C(=[N+]71)[CH+]C1=C(CCC(=O)[O-])C(C)=C(C=C4C(C=C)=C5C)N12)N63
- H2O (WATER; mnx:WATER), H2O, charge 0, SMILES [H]O[H]
- FERROCYTOCHROME-B5 (MNXM726613; seedM:cpd27031), C34H30FeN4O4*, charge -2, SMILES [*][Fe-2]123N4C5=CC6=C(C=C)C(C)=C(C=C7C(C)=C(CCC(=O)[O-])C(=[N+]71)[CH+]C1=C(CCC(=O)[O-])C(C)=C(C=C4C(C=C)=C5C)N12)N63
- O2 (MNXM735438; chebi:15379), O2, charge 0, SMILES O=O
- Linoleoyl-[glycerolipid] (MNXM8846; keggC:C21529), C18H31O*, charge 0, SMILES [*]C(=O)CCCCCCC/C=C\C/C=C\CCCCC
EC numbers: 1.14.19.16 (linoleoyl-lipid Delta(12) conjugase (11E,13Z-forming))

The same reaction in each source database:
- ModelSEED rxn40738: O2 + 2 H+ + 2 FERROCYTOCHROME-B5 + Linoleoyl-groups = 2 H2O + 2 FERRICYTOCHROME-B5 + Punicoyl-Lipid
